Pathway: heme O biosynthesis
Organism: Trichodesmium erythraeum (strain IMS101)

Class: Porphyrin-containing compound metabolism

Sub-pathway: heme O from protoheme
Step 1 of 1: Protoheme IX farnesyltransferase, gene ctaB (Tery_1781), UniProt Q114N4, EC 2.5.1.141
  heme b + (2E,6E)-farnesyl diphosphate + H2O = Fe(II)-heme o + diphosphate [RHEA:28070]
  Location: Cell inner membrane; Multi-pass membrane protein
  Function: Converts heme B (protoheme IX) to heme O by substitution of the vinyl group on carbon 2 of heme B porphyrin ring with a hydroxyethyl farnesyl side group.
  Evidence for the pathway: by sequence model
